MNXR147385: holo-[acyl-carrier-protein] synthase

Reaction: all apo-acyl carrier proteins (MNXM1089659) + CoA (MNXM727276) = all holo-acyl carrier proteins (MNXM1089660) + adenosine 3',5'-bisphosphate (MNXM1103458) + H(+) (MNXM1)
Mass and charge balanced.
Compounds:
- all apo-acyl carrier proteins (MNXM1089659; metacycM:All-apo-ACPs), C3H5NO2*2, charge 0, SMILES [*]N[C@@H](CO)C([*])=O
- CoA (MNXM727276; chebi:57287), C21H32N7O16P3S, charge -4, SMILES CC(C)(COP(=O)([O-])OP(=O)([O-])OC[C@H]1O[C@@H](N2C=NC3=C2N=CN=C3N)[C@H](O)[C@@H]1OP(=O)([O-])[O-])[C@@H](O)C(=O)NCCC(=O)NCCS
- all holo-acyl carrier proteins (MNXM1089660; metacycM:All-holo-ACPs), C14H25N3O8PS*2, charge -1, SMILES [*]N[C@@H](COP(=O)([O-])OCC(C)(C)[C@@H](O)C(=O)NCCC(=O)NCCS)C([*])=O
- adenosine 3',5'-bisphosphate (MNXM1103458; chebi:58343), C10H11N5O10P2, charge -4, SMILES NC1=NC=NC2=C1N=CN2[C@@H]1O[C@H](COP(=O)([O-])[O-])[C@@H](OP(=O)([O-])[O-])[C@H]1O
- H(+) (MNXM1; mnx:PROTON), H, charge 1, SMILES [H+]
EC numbers: 2.7.8.7 (holo-[acyl-carrier-protein] synthase)

The same reaction in each source database:
- MetaCyc HOLO-ACP-SYNTH-RXN: all apo-acyl carrier proteins + coenzyme A => adenosine 3',5'-bisphosphate + all holo-acyl carrier proteins + H+
